OR1L3 (olfactory receptor, family 1, subfamily L, member 3)
Signalling relations curated in SPIKE. Organism: Homo sapiens.

Member of: Olfactory receptors-F1 (family)